Organism: Homo sapiens
Source: CollecTRI
Content: signed transcription factor to target gene interactions collected from curated and text-mined resources

Activated targets (2):
- FLG (filaggrin): SIGNOR, TRRUST; PMID 21256618
- LORICRIN (loricrin cornified envelope precursor protein): TRRUST; PMID 21256618

Repressed targets (1):
- FOS (Fos proto-oncogene, AP-1 transcription factor subunit): ExTRI, GEREDB, NTNU curated, TRRUST; PMID 19173292

Targets with no sign in the literature, counted as activated by default (6):
- NPPB (natriuretic peptide B): ExTRI; PMID 15972800
- DHX9 (DExH-box helicase 9): ExTRI; PMID 15972800
- HSP90AB1 (heat shock protein 90 alpha family class B member 1): ExTRI; PMID 24556685
- NPPA (natriuretic peptide A): ExTRI; PMID 15972800
- FKBP4 (FKBP prolyl isomerase 4): ExTRI; PMID 10567529
- MMP1 (matrix metallopeptidase 1): ExTRI; PMID 10913304

Transcription factor: HOPX (HOP homeobox)
